ADCY2 (adenylate cyclase 2 (brain))
Signalling relations curated in SPIKE. Organism: Homo sapiens.

- Member of: ADCY (family); Adenylate cyclase [plasma membrane] (family)